MNXR202785: prenyl-diphosphate:3-methylbut-3-en-1-yl-diphosphate transferase (adding 5 units of 3-methylbut-3-en-1-yl)

Reaction: 5 diphosphate + all-trans-hexaprenyl diphosphate = dimethylallyl diphosphate + 5 isopentenyl diphosphate
Mass and charge balanced.
Compounds:
- diphosphate (MNXM11; chebi:33019), HO7P2, charge -3, SMILES [H]OP(=O)([O-])OP(=O)([O-])[O-]
- all-trans-hexaprenyl diphosphate (MNXM726465; chebi:58179), C30H49O7P2, charge -3, SMILES CC(C)=CCC/C(C)=C/CC/C(C)=C/CC/C(C)=C/CC/C(C)=C/CC/C(C)=C/COP(=O)([O-])OP(=O)([O-])[O-]
- dimethylallyl diphosphate (MNXM132; chebi:57623), C5H9O7P2, charge -3, SMILES CC(C)=CCOP(=O)([O-])OP(=O)([O-])[O-]
- isopentenyl diphosphate (MNXM83; chebi:128769), C5H9O7P2, charge -3, SMILES C=C(C)CCOP(=O)([O-])OP(=O)([O-])[O-]
EC numbers: 2.5.1.158 (hexaprenyl diphosphate synthase (prenyl-diphosphate specific))

The same reaction in each source database:
- KEGG R13302 (prenyl-diphosphate:3-methylbut-3-en-1-yl-diphosphate transferase (adding 5 units of 3-methylbut-3-en-1-yl)): Dimethylallyl diphosphate + 5 Isopentenyl diphosphate <=> all-trans-Hexaprenyl diphosphate + 5 Diphosphate
- Rhea 77975: 5 isopentenyl diphosphate + dimethylallyl diphosphate = all-trans-hexaprenyl diphosphate + 5 diphosphate
